Reaction: CMP + lysophosphatidylglycerol 1-phosphate = sn-glycerol 3-phosphate + CDP-acylglycerol
Not balanced or not checked.

The same reaction in each source database:
- ModelSEED: Glycerol-3-phosphate + CDP-acylglycerol = CMP + lysophosphatidylglycerol 1-phosphate

Names: CDP-diacylglycerol-phosphate phosphatidyltransferase; rll_324

Source identifiers: ModelSEED rxn11261
MetaNetX MNXR136580
